MNXR200878: reaction in the MetaNetX namespace

Reaction: 3 S-adenosyl-L-homocysteine + (2S)-3-[(2S)-3,5-dioxo-4-[(2E,4R,6R,8E,10E,12E)-4,6,12-trimethyltetradeca-2,8,10,12-tetraenoyl]pyrrolidin-2-yl]-2-hydroxy-2-methylpropanoate + diphosphate + 8 CO2 + 8 NADP(+) + 8 CoA + AMP + 6 H2O = 8 malonyl-CoA + 3 S-adenosyl-L-methionine + (2S,4S)-4-hydroxy-4-methylglutamate + 11 H(+) + ATP + 8 NADPH
Mass and charge balanced.
Compounds:
- S-adenosyl-L-homocysteine (MNXM1102167; chebi:57856), C14H20N6O5S, charge 0, SMILES NC1=NC=NC2=C1N=CN2[C@@H]1O[C@H](CSCC[C@H]([NH3+])C(=O)[O-])[C@@H](O)[C@H]1O
- (2S)-3-[(2S)-3,5-dioxo-4-[(2E,4R,6R,8E,10E,12E)-4,6,12-trimethyltetradeca-2,8,10,12-tetraenoyl]pyrrolidin-2-yl]-2-hydroxy-2-methylpropanoate (MNXM1129005; chebi:167907), C25H33NO6, charge -2, SMILES C/C=C(C)/C=C/C=C/C[C@@H](C)C[C@@H](C)/C=C/C(=O)[C-]1C(=O)N[C@@H](C[C@](C)(O)C(=O)[O-])C1=O
- diphosphate (MNXM11; chebi:33019), HO7P2, charge -3, SMILES [H]OP(=O)([O-])OP(=O)([O-])[O-]
- CO2 (MNXM13; chebi:16526), CO2, charge 0, SMILES O=C=O
- NADP(+) (MNXM5; chebi:58349), C21H25N7O17P3, charge -3, SMILES NC(=O)C1=CC=C[N+]([C@@H]2O[C@H](COP(=O)([O-])OP(=O)([O-])OC[C@H]3O[C@@H](N4C=NC5=C4N=CN=C5N)[C@H](OP(=O)([O-])[O-])[C@@H]3O)[C@@H](O)[C@H]2O)=C1
- CoA (MNXM727276; chebi:57287), C21H32N7O16P3S, charge -4, SMILES CC(C)(COP(=O)([O-])OP(=O)([O-])OC[C@H]1O[C@@H](N2C=NC3=C2N=CN=C3N)[C@H](O)[C@@H]1OP(=O)([O-])[O-])[C@@H](O)C(=O)NCCC(=O)NCCS
- AMP (MNXM728294; chebi:456215), C10H12N5O7P, charge -2, SMILES NC1=NC=NC2=C1N=CN2[C@@H]1O[C@H](COP(=O)([O-])[O-])[C@@H](O)[C@H]1O
- H2O (WATER; mnx:WATER), H2O, charge 0, SMILES [H]O[H]
- malonyl-CoA (MNXM1106093; chebi:57384), C24H33N7O19P3S, charge -5, SMILES CC(C)(COP(=O)([O-])OP(=O)([O-])OC[C@H]1O[C@@H](N2C=NC3=C2N=CN=C3N)[C@H](O)[C@@H]1OP(=O)([O-])[O-])[C@@H](O)C(=O)NCCC(=O)NCCSC(=O)CC(=O)[O-]
- S-adenosyl-L-methionine (MNXM1363767; chebi:59789), C15H23N6O5S, charge 1, SMILES C[S+](CC[C@H]([NH3+])C(=O)[O-])C[C@H]1O[C@@H](N2C=NC3=C2N=CN=C3N)[C@H](O)[C@@H]1O
- (2S,4S)-4-hydroxy-4-methylglutamate (MNXM164302; chebi:167901), C6H10NO5, charge -1, SMILES C[C@](O)(C[C@H]([NH3+])C(=O)[O-])C(=O)[O-]
- H(+) (MNXM1; mnx:PROTON), H, charge 1, SMILES [H+]
- ATP (MNXM3; chebi:30616), C10H12N5O13P3, charge -4, SMILES NC1=NC=NC2=C1N=CN2[C@@H]1O[C@H](COP(=O)([O-])OP(=O)([O-])OP(=O)([O-])[O-])[C@@H](O)[C@H]1O
- NADPH (MNXM738702; chebi:57783), C21H26N7O17P3, charge -4, SMILES NC(=O)C1=CN([C@@H]2O[C@H](COP(=O)([O-])OP(=O)([O-])OC[C@H]3O[C@@H](N4C=NC5=C4N=CN=C5N)[C@H](OP(=O)([O-])[O-])[C@@H]3O)[C@@H](O)[C@H]2O)C=CC1

The same reaction in each source database:
- Rhea 67264: (2S,4S)-4-hydroxy-4-methylglutamate + 8 malonyl-CoA + 3 S-adenosyl-L-methionine + 8 NADPH + ATP + 11 H(+) = (2S)-3-[(2S)-3,5-dioxo-4-[(2E,4R,6R,8E,10E,12E)-4,6,12-trimethyltetradeca-2,8,10,12-tetraenoyl]pyrrolidin-2-yl]-2-hydroxy-2-methylpropanoate + AMP + 3 S-adenosyl-L-homocysteine + 8 CO2 + diphosphate + 8 NADP(+) + 8 CoA + 6 H2O
